# Kl
Organism: Mus musculus
Protein name: Klotho

Ligands in cell-cell communication lists:
- Fgf23 (Fibroblast growth factor 23): listed by CellTalkDB, ConnectomeDB2025; inferred from the human pair; PMID 30451736, 30605400